EC 4.2.2.3: mannuronate-specific alginate lyase (BRENDA) (part 6 of 9)
Reaction: R2-beta-D-mannuronic acid-R1 = R2-OH + 4-deoxy-alpha-L-erythro-hex-4-enopyranuronosyl-R1

Mikami, B.; Ban, M.; Suzuki, S.; Yoon, H.J.; Miyake, O.; Yamasaki, M.; Ogura, K.; Maruyama, Y.; Hashimoto, W.; Murata, K. Induced-fit motion of a lid loop involved in catalysis in alginate lyase A1-III (2012), Acta Crystallogr. Sect. D, 68, 1207-1216.
Organisms: Sphingomonas sp.
Protein: aly (Q75WP3)
Natural substrates and products: alginate lyase A1-III is a beta-D-mannuronosyl linkage-specific enzyme that acts on alginate tetrasaccharide as the minimum substrate and produces disaccharides and trisaccharides from alginate
Substrates and products: 4-deoxy-L-erythro-hex-4-ene-pyranosyluronate-(mannuronate)2-mannuronic acid -> ? (bound in the active cleft at subsites -3 to +1, the glycosidic linkage is cleaved existed between subsites -1 and +1)
KM: kinetics of wild-type and mutant enzymes, overview
Function: evolution (sequence comparison of the PL-5 alginate lyase); structure-fucntion analysis, superposition of the open and closed lid loops suggests that the conformational change results in near-rigid-body motion, The open-closed movement of the lid loop decreases the accessible surface area by covering the active-site cleft., overview
Variants: G60A (site-directed active site mutagenesis, the mutant shows 41.4% reduced activity compared to the wild-type enzyme); H192A (site-directed active site mutagenesis, almost inactive mutant); M62P (site-directed active site mutagenesis, two components of M62P, intactM62P and nicked M62P, are found during purification of the mutant enzyme, the nicked form is inactive, the intact form shows 56% reduced activity compared to the wild-type enzyme); R67A (site-directed active site mutagenesis, the mutant shows 92.5% reduced activity compared to the wild-type enzyme); Y246F (site-directed active site mutagenesis, almost inactive mutant); Y68F (site-directed active site mutagenesis, the mutant shows 95% reduced activity compared to the wild-type enzyme); Y80F (site-directed active site mutagenesis, the mutant shows 47% reduced activity compared to the wild-type enzyme)
Crystal structure: purified recombinant mutants H192A and Y246F complexed with substrate 4-deoxy-L-erythro-hex-4-ene-pyranosyluronate-(mannuronate)2-mannuronic acid, hanging drop vapour diffusion method, 10 mg/ml protein in solution is mixed with reservoir solution containing 24% w/v PEG 4000, 0.3 M ammonium acetate, 0.1 M sodium citrate pH 5.5, 20°C, 1 month, X-ray diffraction structure determination and analysis at 2.2 resolution, final models of the complex forms, which comprise two monomers (of 353 amino-acid residues each), 268-287 water molecules and two tetrasaccharide substrates
Cloning: sequence comparison of PL-5 alginate lyase, recombinant wild-type and mutant enzymes in Escherichia coli strain BL21(DE3)pLysS
Purification: recombinant wild-type and mutant enzymes from Escherichia coli strain BL21(DE3)pLysS
Names used: alginate lyase A1-III; PL-5 alginate lyase

Wolfram, F.; Arora, K.; Robinson, H.; Neculai, A.M.; Yip, P.; Howell, P.L. Expression, purification, crystallization and preliminary X-ray analysis of Pseudomonas aeruginosa AlgL (2012), Acta Crystallogr. Sect. F, 68, 584-587.
Organisms: Pseudomonas aeruginosa
Protein: algL (Q06749) (gene algL, encoded on the algD operon, AlgD/8/44/K/E/G/X/L/I/J/F/A)
Natural substrates and products: AlgL is a poly-(beta-D-mannuronate) lyase that preferentially degrades deacetylated polymannuronate via a beta-elimination reaction, resulting in an unsaturated uronic acid at the nonreducing end of the molecule
Substrates and products: AlgL is an endolytic enzyme that cleaves the 1-4 glycosidic linkage, resulting in disaccharides and trisaccharides as its major products. Several residues, including His202 and Tyr256, play a role in AlgL activity
Function: evolution (AlgL belong to the polysaccharide family 5); metabolism (the enzyme is involved in the biosynthesis of alginate)
Subunits: x * 40000; AlgL has an alpha6/alpha5-barrel fold
Molecular weight: 40000 Da (x * 40000)
Crystal structure: purified recombinant His-tagged AlgL28-362 protein, hanging drop vapour diffusion method, mixing of 0.002 ml of 8 mg/ml protein in 20 mM Tris-HCl, pH 7.5, 150 mM NaCl, with 0.002 ml of reservoir solution containing 0.2 M ammonium acetate, 0.1 M sodium citrate tribasic dihydrate, pH 4.6, 28% w/v PEG 4000, 0.3 M PIPES, method optimization, 4 days, 20°C, X-ray diffraction structure determination and analysis at 1.64 A resolution
Cloning: gene algL, expression from pNMAlgL28362 expression vector as His-tagged enzyme in Escherichia coli strain Origami 2 (DE3)
Purification: recombinant His-tagged AlgL28-362 protein from Escherichia coli strain Origami 2 (DE3) by nickel affinity chrmatography, ultrafiltration, and gel filtration
Names used: AlgL

Lamppa, J.W.; Griswold, K.E. Alginate lyase exhibits catalysis-independent biofilm dispersion and antibiotic synergy (2013), Antimicrob. Agents Chemother., 57, 137-145.
Organisms: Pseudomonas aeruginosa, Sphingomonas sp.
Protein: algL (Q06749) (gene algL) [Pseudomonas aeruginosa]; aly (Q75WP3) [Sphingomonas sp.]
Substrates and products: substrates are medium-viscosity brown seaweed alginate (BSWA) and bacterial (FRD1) alginate substrates from mucoid FRD1 biofilms [Pseudomonas aeruginosa, Sphingomonas sp.]
KM: pseudo Michaelis-Menten kinetics of native and recombinant His-tagged enzymes, overview [Pseudomonas aeruginosa, Sphingomonas sp.]
Function: metabolism (alginate lyase dispersion of Pseudomonas aeruginosa biofilms and enzyme synergy with tobramycin are completely decoupled from catalytic activity, in vitro modeling, overview) [Pseudomonas aeruginosa, Sphingomonas sp.]
Variants: H188A (site-directed mutagenesis, the mutation switches the histidine 188 GTG codon to a CGC codon) [Sphingomonas sp.]; Y242F (site-directed mutagenesis, the mutation replaces the tyrosine 242 GTA codon with a GAA codon) [Sphingomonas sp.]
pH optimum: 7 (assay at) [Pseudomonas aeruginosa, Sphingomonas sp.]
Temperature optimum: 37 °C (assay at) [Pseudomonas aeruginosa, Sphingomonas sp.]
Cloning: expression of C-terminally His6-tagged A1-III [Sphingomonas sp.]; expression of C-terminally His6-tagged AlgL [Pseudomonas aeruginosa]
Purification: recombinant C-terminally His6-tagged A1-III by nickel affinity chromatography and dialysis, native enzyme by hydroxyapatite chromatography, ultrafiltration, and gel filtration [Sphingomonas sp.]; recombinant C-terminally His6-tagged AlgL by nickel affinity chromatography and dialysis, native enzyme by hydroxyapatite chromatography, ultrafiltration, and gel filtration [Pseudomonas aeruginosa]
Application: medicine (alginate lyases are promising therapeutic candidates for treating mucoid Pseudomonas aeruginosa infections. In particular, the enzymes' ability to degrade alginate, a key component of mucoid biofilm matrix, has been the presumed mechanism by which they disrupt biofilms and enhance antibiotic efficacy, but invitro modeling shows that alginate lyase dispersion of Pseudomonas aeruginosa biofilms and enzyme synergy with tobramycin are completely decoupled from catalytic activity) [Pseudomonas aeruginosa, Sphingomonas sp.]
Names used: A1-III [Sphingomonas sp.]; alginate lyase [Pseudomonas aeruginosa, Sphingomonas sp.]; AlgL [Pseudomonas aeruginosa]

Kim, H.T.; Chung, J.H.; Wang, D.; Lee, J.; Woo, H.C.; Choi, I.G.; Kim, K.H. Depolymerization of alginate into a monomeric sugar acid using Alg17C, an exo-oligoalginate lyase cloned from Saccharophagus degradans 2-40 (2012), Appl. Microbiol. Biotechnol., 93, 2233-2239.
Organisms: Saccharophagus degradans, Saccharophagus degradans 2-40 / ATCC 43961
Protein: alg17C (Q21FJ0) (gene alg17C) [Saccharophagus degradans, Saccharophagus degradans 2-40 / ATCC 43961]
Substrates and products: recombinant Alg17C preferentially acts on oligoalginates with degrees of polymerization higher than 2 to produce the alginate monomer, 4-deoxy-L-erythro-5-hexoseulose uronic acid. The enzyme can produce a monomeric sugar acid from alginate by the concerted action of an endo-type alginate lyase and exo-type alginate lyase Alg17C, substrate specificity of Alg17C, overview [Saccharophagus degradans, Saccharophagus degradans 2-40 / ATCC 43961]
Function: evolution (the enzyme belongs to the the PL-17 family) [Saccharophagus degradans]
Subunits: x * 81600, about, sequence calculation, x * 79100, recombinant enzyme, SDS-PAGE [Saccharophagus degradans]
Molecular weight: 79100 Da (x * 81600, about, sequence calculation, x * 79100, recombinant enzyme, SDS-PAGE) [Saccharophagus degradans]; 81600 Da (x * 81600, about, sequence calculation, x * 79100, recombinant enzyme, SDS-PAGE) [Saccharophagus degradans]
pH optimum: 6 [Saccharophagus degradans]
pH range: 6 (highest activity at pH 6.0, which sharply decreases when the pH is higher or lower than pH 6.0) [Saccharophagus degradans]
Temperature optimum: 40 °C [Saccharophagus degradans]
Temperature range: 20-70 °C (activity ramge, recombinant enzyme) [Saccharophagus degradans]
Cloning: gene alg17C, expression in Escherichia coli strain BL21(DE3) [Saccharophagus degradans]
Purification: recombinant Alg17C from Escherichia coli strain BL21(DE3) [Saccharophagus degradans]
Application: biofuel production (Alg17C can be used as the key enzyme to produce alginate monomers in the process of utilizing alginate for biofuels and chemicals production) [Saccharophagus degradans]; synthesis (Alg17C can be used as the key enzyme to produce alginate monomers in the process of utilizing alginate for biofuels and chemicals production) [Saccharophagus degradans]
Names used: Alg17C [Saccharophagus degradans]

Lee, S.I.; Choi, S.H.; Lee, E.Y.; Kim, H.S. Molecular cloning, purification, and characterization of a novel polyMG-specific alginate lyase responsible for alginate MG block degradation in Stenotrophomas maltophilia KJ-2 (2012), Appl. Microbiol. Biotechnol., 95, 1643-1653.
Organisms: Stenotrophomonas maltophilia, Stenotrophomonas maltophilia KJ-2
Protein: alyMG (I6P4V6) [Stenotrophomonas maltophilia, Stenotrophomonas maltophilia KJ-2]
Natural substrates and products: KJ-2 poly-mannuronate-guluronate-specific alginate lyase preferably degrades the glycosidic bond in beta-D-mannuronoyl-alpha-L-guluronate linkage than that in alpha-L-guluronoyl-beta-D-mannuronate linkage [Stenotrophomonas maltophilia, Stenotrophomonas maltophilia KJ-2]
Substrates and products: alginate, poly-mannuronate-, poly-guluronate-, and poly-mannuronate-guluronate-block substrates are used, substrate specificity, cf. EC 4.2.2.11, overview. No or poor activity with chondroitin B, agarose, agar, starch, and pectin [Stenotrophomonas maltophilia, Stenotrophomonas maltophilia KJ-2]
Metals and ions: Ca2+ (required for activity, activates at 1 mM) [Stenotrophomonas maltophilia]; K+ (activates at over 50 mM) [Stenotrophomonas maltophilia]; Na+ (activates at over 50 mM) [Stenotrophomonas maltophilia]
Inhibitors (-): Co2+ [Stenotrophomonas maltophilia]; Cu2+ [Stenotrophomonas maltophilia]; EDTA [Stenotrophomonas maltophilia]; Hg2+ [Stenotrophomonas maltophilia]; Mn2+ [Stenotrophomonas maltophilia]; Zn2+ [Stenotrophomonas maltophilia]
Subunits: x * 47800, recombinant His-tagged enzyme, SDS-PAGE [Stenotrophomonas maltophilia]
Molecular weight: 47800 Da (x * 47800, recombinant His-tagged enzyme, SDS-PAGE) [Stenotrophomonas maltophilia]
pH optimum: 8 [Stenotrophomonas maltophilia]
Temperature optimum: 40 °C [Stenotrophomonas maltophilia]
pH stability: 8-9 (the purified recombinant His-tagged enzyme exhibits stable and high activity at pH between 8.0 and 9.0) [Stenotrophomonas maltophilia]
Thermal stability: 40 °C (purified recombinant His-tagged enzyme, 20 min, stable up to, significant loss of activity above) [Stenotrophomonas maltophilia]
Cloning: DNA and amino acid sequence determination and analysis, expression of His-tagged enzyme in Escherichia coli strain BL21(DE3) [Stenotrophomonas maltophilia]
Purification: recombinant His-tagged enzyme by nickel affinity chromatography from Escherichia coli strain BL21(DE3) [Stenotrophomonas maltophilia]
Application: food industry (the KJ-2 polyMG-specific alginate lyase can be used in combination with other alginate lyases for a synergistic saccharification of alginate) [Stenotrophomonas maltophilia]
Names used: alginate lyase [Stenotrophomonas maltophilia]; KJ-2 alginate lyase [Stenotrophomonas maltophilia]; polyMG-specific alginate lyase [Stenotrophomonas maltophilia]

Farrell, E.K.; Tipton, P.A. Functional characterization of AlgL, an alginate lyase from Pseudomonas aeruginosa (2012), Biochemistry, 51, 10259-10266.
Organisms: Pseudomonas aeruginosa
Protein: algL (Q06749) (gene algL)
Natural substrates and products: alginate lyase AlgL catalyzes the cleavage of the polysaccharide alginate through a beta-elimination reaction. AlgL operates preferentially on non-acetylated alginate or its precursor mannuronan. AlgL operates as an exopolysaccharide lyase
Substrates and products: alginate -> ? (AlgL lacks of stereospecificity, in that it is able to catalyze cleavage adjacent to either mannuronate or guluronate residues in alginate. The enzyme is able to remove the C5 proton from both mannuronate and guluronate, which are C5 epimers. Exhaustive digestion of alginate by AlgL generates dimeric and trimeric products, analysis by 1H NMR spectroscopy and mass spectrometry. AlgL operates as an exopolysaccharide lyase)
KM: steady-state kinetics, overview
Function: metabolism (AlgL is required for for alginate biosynthesis); physiological function (AlgL serves to degrade mislocalized alginate that is trapped in the periplasmic space)
pH optimum: 7.1 (assay at)
Temperature optimum: 25 °C (assay at)
Cloning: gene algL, algL is part of the alginate biosynthetic operon, expression of His-tagged enzyme in Escherichia coli strain C41(DE3)
Purification: recombinant His-tagged enzyme from Escherichia coli strain C41(DE3) by nickel or cobalt affinity chromatography
Names used: alginate lyase; AlgL

Hamza, A.; Piao, Y.L.; Kim, M.S.; Choi, C.H.; Zhan, C.G.; Cho, H. Insight into the binding of the wild type and mutated alginate lyase (AlyVI) with its substrate: a computational and experimental study (2011), Biochim. Biophys. Acta, 1814, 1739-1747.
Organisms: Vibrio sp., Vibrio sp. QY105
Protein: gene alyVI [Vibrio sp., Vibrio sp. QY105]
Reaction and mechanism: R2-beta-D-mannuronic acid-R1 = R2-OH + 4-deoxy-alpha-L-erythro-hex-4-enopyranuronosyl-R1 (residues Asn138, Arg143, Asn217, and Lys308 are involved in the catalytic reaction, and van der Waals interactions are responsible for binding with the catalytic His200 and Tyr312 residues, substrate binding mode, overview) [Vibrio sp.]
Function: homology modeling using structure of family 7 alginate lyase from Sphingomonas sp. A1, structure-affinity relationships of aliginate lyase alyVI with its substrate, molecular docking, molecular dynamics simulations and binding free energy calculations, overview. Residues Asn138, Arg143, Asn217, and Lys308 are involved in the catalytic reaction, and van der Waals interactions are responsible for binding with the catalytic His200 and Tyr312 residues [Vibrio sp.]
Variants: D226G (site-directed mutagenesis, the mutant shows similar activity compared to the wild-type enzyme) [Vibrio sp.]; H200A (site-directed mutagenesis, inactive mutant) [Vibrio sp.]; K308A (site-directed mutagenesis, inactive mutant) [Vibrio sp.]; L224V (site-directed mutagenesis, the mutant shows wild-type enzyme activity) [Vibrio sp.]; L224V/D226G (site-directed mutagenesis, the mutant shows 2fold increased activity compared to the wild-type enzyme) [Vibrio sp.]; detailed mutant analysis, overview [Vibrio sp.]; N138S (site-directed mutagenesis, the mutant shows similar activity compared to the wild-type enzyme) [Vibrio sp.]; N217D (site-directed mutagenesis, the mutant shows slightly increased activity compared to the wild-type enzyme) [Vibrio sp.]; T136S (site-directed mutagenesis, the mutant shows wild-type enzyme activity) [Vibrio sp.]; W165A (site-directed mutagenesis, inactive mutant) [Vibrio sp.]; Y306F (site-directed mutagenesis, the mutant shows reduced activity compared to the wild-type enzyme) [Vibrio sp.]; Y312A (site-directed mutagenesis, inactive mutant) [Vibrio sp.]; Y312F (site-directed mutagenesis, the mutant shows highly reduced activity compared to the wild-type enzyme) [Vibrio sp.]
pH optimum: 7.5 (assay at) [Vibrio sp.]
Temperature optimum: 37 °C (assay at) [Vibrio sp.]
Cloning: gene alyVI, expression of GST-fusion wild-type and mutant enzymes in Escherichia coli strain BL-21 LysS [Vibrio sp.]
Purification: recombinant GST-fusion wild-type and mutant enzymes from Escherichia coli strain BL-21 LysS by glutathione affinity chromatography [Vibrio sp.]
Names used: alginate lyase [Vibrio sp.]; AlyVI [Vibrio sp.]

Kim, H.T.; Ko, H.J.; Kim, N.; Kim, D.; Lee, D.; Choi, I.G.; Woo, H.C.; Kim, M.D.; Kim, K.H. Characterization of a recombinant endo-type alginate lyase (Alg7D) from Saccharophagus degradans (2012), Biotechnol. Lett., 34, 1087-1092.
Organisms: Saccharophagus degradans
Protein: gene alg7D
Substrates and products: alginate -> ? (the enzyme endolytically depolymerizes alginate by beta-elimination into oligo-alginates with degrees of polymerization of 2-5); the enzyme is active on poly(beta-D-mannuronate) and poly(alpha-L-guluronate), cf. EC 4.2.2.11; poly(beta-D-mannuronate) -> ?
Metals and ions: no effect on activity by K+; Na+ (slight activation)
Inhibitors (-): Ca2+; Cu2+; Fe2+; Mg2+; Mn2+; Zn2+
KM: kinetics, overview
Specific activity: 1.98 µmol/min/mg (wild-type enzyme, pH 7.0, 50°C, substrate alginate); 41.4 µmol/min/mg (purified recombinant His-tagged enzyme, pH 7.0, 50°C, substrate alginate); 67 µmol/min/mg (purified recombinant His-tagged enzyme, substrate poly(beta-D-mannuronate), pH 7.0, 50°C)
Function: evolution (the enzyme belongs to the to the polysaccharide lyase-7 family)
Subunits: x * 32700, recombinant His-tagged enzyme without, SDS-PAGE
Molecular weight: 32700 Da (x * 32700, recombinant His-tagged enzyme without, SDS-PAGE)
pH optimum: 7 (recombinant enzyme)
pH range: 5-11 (activity range, profile overview)
Temperature optimum: 50 °C (recombinant enzyme)
Temperature range: 20-70 °C (activity range, profile overview)
Cloning: gene alg7D, overexpression of soluble His-tagged enzyme lacking the signal peptide in Escherichia coli strain BL21(DE3)
Purification: recombinant His-tagged enzyme lacking the signal peptide from Escherichia coli strain BL21(DE3) by nickel affinity chromatography and ultrafiltration
Names used: Alg7D; alginate lyase; endo-type alginate lyase

Wang, Y.; Guo, E.W.; Yu, W.G.; Han, F. Purification and characterization of a new alginate lyase from a marine bacterium Vibrio sp. (2013), Biotechnol. Lett., 35, 703-708.
Organisms: Vibrio sp., Vibrio sp. QY105
Substrates and products: AlyV5 shows activities towards both polyguluronate and polymannuronate, but degrades the former more efficiently. AlyV5 mainly produces disaccharide, trisaccharide and tetrasaccharide from polyguluronate, trisaccharide, tetrasaccharide and pentasaccharide from polymannuronate [Vibrio sp., Vibrio sp. QY105]; poly(beta-D-mannuronate) -> ? (about 30% activity compared to alginate) [Vibrio sp., Vibrio sp. QY105]; sodium alginate -> ? (high activity) [Vibrio sp., Vibrio sp. QY105]
Metals and ions: CaCl2 (20% activation at 1 mM) [Vibrio sp.]; MgCl2 (15% activation at 1 mM) [Vibrio sp.]; MnCl2 (12% activation at 1 mM) [Vibrio sp.]; no effect on enzyme activity by SDS, K+, Li+, and NH4+ [Vibrio sp.]
Inhibitors (-): AlCl3 (53% inhibition at 1 mM) [Vibrio sp.]; BaCl2 (28% inhibition at 1 mM) [Vibrio sp.]; CuCl2 (97% inhibition at 1 mM) [Vibrio sp.]; EDTA (96% inhibition at 1 mM) [Vibrio sp.]; FeCl3 (92% inhibition at 1 mM) [Vibrio sp.]; NiCl2 (33% inhibition at 1 mM) [Vibrio sp.]; ZnCl2 (58% inhibition at 1 mM) [Vibrio sp.]
Specific activity: 2152 µmol/min/mg (purified enzyme, pH 7.0, 38°C) [Vibrio sp.]
Localisation: extracellular [Vibrio sp.]
Subunits: x * 37000, SDS-PAGE [Vibrio sp.]
Molecular weight: 37000 Da (x * 37000, SDS-PAGE) [Vibrio sp.]
pH optimum: 7 [Vibrio sp.]
Temperature optimum: 38 °C [Vibrio sp.]
pH stability: 6-9 (purified native enzyme, 40°C, stable within this pH range) [Vibrio sp.]
Thermal stability: 90 °C (purified native enzyme, 10 min, pH 7.0, 40% activity remians) [Vibrio sp.]
Purification: native extracellular enzyme 23.6fold from cell culture supernatant [Vibrio sp.]
Names used: alginate lyase [Vibrio sp.]; AlyV5 [Vibrio sp.]

Dou, W.; Wei, D.; Li, H.; Li, H.; Rahman, M.M.; Shi, J.; Xu, Z.; Ma, Y. Purification and characterisation of a bifunctional alginate lyase from novel Isoptericola halotolerans CGMCC 5336 (2013), Carbohydr. Polym., 98, 1476-1482.
Organisms: Isoptericola halotolerans, Isoptericola halotolerans CGMCC5336
Protein: isolated from rotten seaweed [Isoptericola halotolerans, Isoptericola halotolerans CGMCC5336]
Natural substrates and products: alginate -> ? (the bifunctional alginate lyase shows substrate specificity for poly(alpha-L-guluronate) and poly(beta-D-mannuronate) units in alginate molecules, cf. EC 4.2.2.11) [Isoptericola halotolerans, Isoptericola halotolerans CGMCC5336]
Substrates and products: poly(beta-D-mannuronate) -> ? [Isoptericola halotolerans, Isoptericola halotolerans CGMCC5336]
Metals and ions: Ca2+ (activates) [Isoptericola halotolerans]; Mg2+ (activates) [Isoptericola halotolerans]; Mn2+ (activates) [Isoptericola halotolerans]; Na+ (activates) [Isoptericola halotolerans]
Specific activity: 8409 µmol/min/mg (purified native enzyme, pH 7.0, 50°C) [Isoptericola halotolerans]
Subunits: monomer (1 * 28000) [Isoptericola halotolerans]
Molecular weight: 28000 Da [Isoptericola halotolerans]
pH optimum: 7 [Isoptericola halotolerans]
pH range: 5.5-9.5 (activity range, profile overview) [Isoptericola halotolerans]
Temperature optimum: 50 °C [Isoptericola halotolerans]
Temperature range: 25-60 °C (activity range, profile overview) [Isoptericola halotolerans]
pH stability: 5.5-8.5 (purified enzyme, 12 h, over 60% activity within this pH range remains pH 5.5 to 8.5, mostly stable at pH 7.5, half inactivation at pH 9.5) [Isoptericola halotolerans]
Thermal stability: 40 °C (purified enzyme, loss of 40% activity after 180 min) [Isoptericola halotolerans]; 50 °C (purified enzyme, inactivation after 120 min) [Isoptericola halotolerans]; 60 °C (purified enzyme, inactivation after 90 min) [Isoptericola halotolerans]
Cloning: DNA and amino acid sequence determination and analysis, phylogenetic analysis [Isoptericola halotolerans]
Purification: native enzyme 1.75fold by ammonium sulfate fractionation and anion exchange chromatography [Isoptericola halotolerans]

Lundqvist, L.C.; Jam, M.; Barbeyron, T.; Czjzek, M.; Sandstroem, C. Substrate specificity of the recombinant alginate lyase from the marine bacteria Pseudomonas alginovora (2012), Carbohydr. Res., 352, 44-50.
Organisms: Pseudomonas alginovora, Pseudomonas alginovora X017
Substrates and products: hydrolysis of the crude alginate since beta-elimination on beta-D-mannuronosyluronate or on alpha-L-gulupyranosyluronate produces, in both cases, the nonreducing end 4-deoxy-L-erythro-hex-4-enepyranosyluronate. Products are mainly trisaccharides, followed by tetrasaccharides, disaccharides, and pentasaccharides in descending order, gel filtration, and mass and NMR spectrometric analyses, overview [Pseudomonas alginovora, Pseudomonas alginovora X017]
Metals and ions: Ca2+ (required) [Pseudomonas alginovora]
pH optimum: 9 [Pseudomonas alginovora]
Temperature optimum: 30 °C [Pseudomonas alginovora]
Cloning: recombinant expression of N-terminally GST-tagged enzyme in Escherichia coli strains BL21(DE3), C41(DE3) and C43(DE3) [Pseudomonas alginovora]
Names used: alginate lyase [Pseudomonas alginovora]

Rahman, M.M.; Wang, L.; Inoue, A.; Ojima, T. cDNA cloning and bacterial expression of a PL-14 alginate lyase from a herbivorous marine snail Littorina brevicula (2012), Carbohydr. Res., 360, 69-77.
Organisms: Littorina brevicula
Protein: LbAly28 (G9MBE4)
Natural substrates and products: the enzyme is an endolytic polymannuronate lyase
Substrates and products: poly(beta-D-mannuronate) -> ? (the region including T121 of LbAly28 is the recognition of poly(MG) region of alginate)
Function: evolution (the enzyme belongs to the family PL-14)
Variants: K94A (site-directed mutagenesis, the enzyme shows reduced activity compared to the wild-type enzyme); K97A (site-directed mutagenesis, the enzyme shows reduced activity compared to the wild-type enzyme); R123A (site-directed mutagenesis, the enzyme shows reduced activity compared to the wild-type enzyme); T121A (site-directed mutagenesis, the enzyme shows reduced activity compared to the wild-type enzyme, the replacement of T121 by Ala changes the substrate preference of LbAly28); Y135A (site-directed mutagenesis, the enzyme shows reduced activity compared to the wild-type enzyme); Y137A (site-directed mutagenesis, the enzyme shows reduced activity compared to the wild-type enzyme)
Subunits: x * 28000, recombinant His-tagged wild-type enzyme, SDS-PAGE, x * 28999, sequence calculation
Molecular weight: 28000 Da (x * 28000, recombinant His-tagged wild-type enzyme, SDS-PAGE, x * 28999, sequence calculation); 28999 Da (x * 28000, recombinant His-tagged wild-type enzyme, SDS-PAGE, x * 28999, sequence calculation)
pH optimum: 7 (assay at)
Temperature optimum: 30 °C (assay at)
Cloning: DNA and amino acid sequence determination and analysis, sequence comparison and phylogenetic analysis, expression of His-tagged wild-type and mutant enzymes in Escherichia coli strain BL21(DE3)
Purification: recombinant His-tagged wild-type and mutant enzymes from Escherichia coli strain BL21(DE3) by nickel affinity chromatography
Names used: alginate lyase; LbAly28; poly(M) lyase

Thomas, F.; Lundqvist, L.C.; Jam, M.; Jeudy, A.; Barbeyron, T.; Sandstroem, C.; Michel, G.; Czjzek, M. Comparative characterization of two marine alginate lyases from Zobellia galactanivorans reveals distinct modes of action and exquisite adaptation to their natural substrate (2013), J. Biol. Chem., 288, 23021-23037.
Organisms: Zobellia galactanivorans, Zobellia galactanivorans DSM 12802
Protein: alyA5 (G0L2Y1) [Zobellia galactanivorans, Zobellia galactanivorans DSM 12802]
Natural substrates and products: sodium alginate -> ? (AlyA5 cleaves unsaturated units, alpha-L-guluronate or beta-D-manuronate residues, at the nonreducing end of oligo-alginates in an exolytic fashion, cf. EC 4.2.2.11) [Zobellia galactanivorans, Zobellia galactanivorans DSM 12802]
Substrates and products: the enzyme has a broad substrate tolerance and can cleave mannuronate-mannuronate, mannuronate-guluronate, and guluronate-guluronate linkages at the nonreducing end. The activity is depending on the block structure [Zobellia galactanivorans, Zobellia galactanivorans DSM 12802]; poly(beta-D-manuronate) -> ? [Zobellia galactanivorans, Zobellia galactanivorans DSM 12802]; sodium alginate -> ? (LC mass and NMR spectrometris product analysis) [Zobellia galactanivorans, Zobellia galactanivorans DSM 12802]
Metals and ions: Ca2+ (at least 2 mM Ca2+ in the reaction mixture is essential for the activity) [Zobellia galactanivorans]
KM: dimeric AlyA5 shows two-phase kinetics with alginate, overview [Zobellia galactanivorans]
Function: evolution (AlyA5 belongs to the PL7 family, subfamily 5, the genome of Zobellia galactanivorans contains seven putative alginate lyase genes, five of which are localized within two clusters comprising additional carbohydrate-related genes, phylogenetic analysis. Despite a common jelly roll-fold, these striking differences of the mode of action are explained by a distinct active site topology, an open cleft in AlyA1PL7, whereas AlyA5 displays a pocket topology due to the presence of additional loops partially obstructing the catalytic groove. In contrast to PL7 alginate lyases from terrestrial bacteria, both enzymes proceed according to a calcium-dependent mechanism) [Zobellia galactanivorans]; secondary structure comparison of AlyA5 and AlyA1PL7 [Zobellia galactanivorans]
Subunits: monomer or dimer (x * 42000, recombinant His-tagged enzyme, SDS-PAGE) [Zobellia galactanivorans]
Molecular weight: 38300 Da (monomeric recombinant His-tagged enzyme, gel filtration) [Zobellia galactanivorans]; 42000 Da (x * 42000, recombinant His-tagged enzyme, SDS-PAGE) [Zobellia galactanivorans]; 69500 Da (dimeric recombinant His-tagged enzyme, gel filtration) [Zobellia galactanivorans]
pH optimum: 7 [Zobellia galactanivorans]
pH range: pH profile, narrow activity range, overview [Zobellia galactanivorans]
Temperature optimum: 30 °C (assay at) [Zobellia galactanivorans]
Temperature range: 10-45 °C (temperature profile, overview) [Zobellia galactanivorans]
Crystal structure: purified recombinant full-length dimeric AlyA5, hanging drop vapor diffusion method, 0.002 ml of 7.7 mg/ml protein solution with 0.1 mg/ml oligoglucuronate, are mixed with 0.001 ml of reservoir solution containing PEG 3350 and 0.2 M sodium/potassium tartrate, and equilibration against 0.2 ml reservoir solution, 21°C, screening and method optimization, X-ray diffraction structure determination and analysis at 1.75 A resolution [Zobellia galactanivorans]
Cloning: phylogenetic analysis, recombinant expression of His-tagged AlyA5 in Escherichia coli strain BL21(DE3) [Zobellia galactanivorans]
Purification: recombinant His-tagged enzyme from Escherichia coli strain BL21(DE3) by nickel affinity chromatography and gel filtration to homogeneity [Zobellia galactanivorans]
Names used: AlyA5 [Zobellia galactanivorans]

Park, D.; Jagtap, S.; Nair, S.K. Structure of a PL17 family alginate lyase demonstrates functional similarities among exotype depolymerases (2014), J. Biol. Chem., 289, 8645-8655.
Organisms: Saccharophagus degradans, Saccharophagus degradans DSM 17024
Protein: alg17C (Q21FJ0) [Saccharophagus degradans, Saccharophagus degradans DSM 17024]
Reaction and mechanism: R2-beta-D-mannuronic acid-R1 = R2-OH + 4-deoxy-alpha-L-erythro-hex-4-enopyranuronosyl-R1 (substrate binding, strutural change and exolytic mechanism of alginate depolymerization by Alg17c, overview) [Saccharophagus degradans]
Natural substrates and products: the enzyme Alg17c is an exolytic alginate lyase, structure-function characterization of active site residues that are suggested to be involved in the exolytic mechanism of alginate depolymerization, overview [Saccharophagus degradans, Saccharophagus degradans DSM 17024]
Substrates and products: the enzyme is active on poly-MM, poly-GG, and poly-MG substrates. Exolytic depolymerization of these polysaccharides by alginate lyase yields a monosaccharide and a product containing a DELTA-(4,5)-unsaturated uronic acid moiety. A mixture of alginate di-, tri-, and tetrasaccharides are processed into mono- and disaccharides in the presence of Alg17c. An alginate trisaccharide represents the minimal length substrate for Alg17c, complete processing only of the tri- and tetrasaccharide substrates, substrate specificity and binding structure, Fourier electron density map, overview [Saccharophagus degradans, Saccharophagus degradans DSM 17024]; sodium alginate -> ? [Saccharophagus degradans, Saccharophagus degradans DSM 17024]
Metals and ions: Zn2+ (relevance of this zinc ion in catalytic activity, metal-binding protein ligands are His533, Gln551, and Lys573. The metal ion establishes the orientation of His415 and Arg438, which would otherwise be mobile, to set these residues for interactions with substrate) [Saccharophagus degradans]
KM: 0.0101 mM for sodium alginate (pH 7.5, 30°C, mutant Q149A) [Saccharophagus degradans]; 0.0121 mM for sodium alginate (pH 7.5, 30°C, mutant R260A) [Saccharophagus degradans]; 0.0216 mM for sodium alginate (pH 7.5, 30°C, H415A) [Saccharophagus degradans]; 0.0223 mM for sodium alginate (pH 7.5, 30°C, wild-type enzyme) [Saccharophagus degradans]; 0.0311 mM for sodium alginate (pH 7.5, 30°C, mutant R438A) [Saccharophagus degradans]; 0.0916 mM for sodium alginate (pH 7.5, 30°C, mutant H202L) [Saccharophagus degradans]
kcat: 0.0149 s-1 for sodium alginate (pH 7.5, 30°C, mutant R260A) [Saccharophagus degradans]; 0.0156 s-1 for sodium alginate (pH 7.5, 30°C, mutant Q149A) [Saccharophagus degradans]; 0.018 s-1 for sodium alginate (pH 7.5, 30°C, mutant R438A) [Saccharophagus degradans]; 0.057 s-1 for sodium alginate (pH 7.5, 30°C, H415A) [Saccharophagus degradans]; 10.9 s-1 for sodium alginate (pH 7.5, 30°C, mutant H202L) [Saccharophagus degradans]; 56.9 s-1 for sodium alginate (pH 7.5, 30°C, wild-type enzyme) [Saccharophagus degradans]
kcat/KM: 0.58 mM-1 s-1 for sodium alginate (pH 7.5, 30°C, mutant R438A) [Saccharophagus degradans]; 1.3 mM-1 s-1 for sodium alginate (pH 7.5, 30°C, mutant R260A) [Saccharophagus degradans]; 1.6 mM-1 s-1 for sodium alginate (pH 7.5, 30°C, mutant Q149A) [Saccharophagus degradans]; 2.6 mM-1 s-1 for sodium alginate (pH 7.5, 30°C, H415A) [Saccharophagus degradans]; 120 mM-1 s-1 for sodium alginate (pH 7.5, 30°C, mutant H202L) [Saccharophagus degradans]; 2570 mM-1 s-1 for sodium alginate (pH 7.5, 30°C, wild-type enzyme) [Saccharophagus degradans]
Function: evolution (the enzyme belongs to the polysaccharide lyase PL7 family. Structure and beta-elimination mechanism for glycolytic bond cleavage by Alg17c are similar to those observed for family 15 polysaccharide lyases and other lyases, evolutionary relationships and structure-based hierarchy in the classification, overview) [Saccharophagus degradans]
Variants: H202L (site-directed mutagenesis, the mutant shows reduced activity compared to the wild-type enzyme) [Saccharophagus degradans]; H415A (site-directed mutagenesis, the mutant shows highly reduced activity compared to the wild-type enzyme) [Saccharophagus degradans]; N201A (site-directed mutagenesis, inactive mutant) [Saccharophagus degradans]; Q149A (site-directed mutagenesis, the mutant shows highly reduced activity compared to the wild-type enzyme) [Saccharophagus degradans]; R260A (site-directed mutagenesis, the mutant shows highly reduced activity compared to the wild-type enzyme) [Saccharophagus degradans]; R438A (site-directed mutagenesis, the mutant shows highly reduced activity compared to the wild-type enzyme) [Saccharophagus degradans]; Y258A (site-directed mutagenesis, inactive mutant) [Saccharophagus degradans]; Y450A (site-directed mutagenesis, inactive mutant) [Saccharophagus degradans]
Subunits: homodimer (structure analysis, SDS-PAGE and analytical gel filtration, overview) [Saccharophagus degradans]
pH optimum: 7.5 (assay at) [Saccharophagus degradans]
Temperature optimum: 30 °C (assay at) [Saccharophagus degradans]
Crystal structure: purified recombinant soluble His-tagged wild-type and selenomethionine-labeled enzyme, and two mutant enzymes H202L and Y258A, and Y258A DELTAMMG variant, free or in complex with an alginate trisaccharide, hanging drop vapour diffusion method, mixing of 15 mg/ml protein in in 20 mM HEPES, pH 7.5, 100 mM KCl, with 0.1 M Tris, pH 8.0, 5% 2-methyl-2,4-pentanediol, 10% PEG 6000, 3 days, 16°C, X-ray diffraction structure determination and analysis at 1.85 A, 1.7 A, 2.45 A, and 1.9 A resolution, respectively [Saccharophagus degradans]
Cloning: subcloning of His-tagged wild-type and mutant enzymes in Escherichia coli strain DH5-alpha, expression in Escherichia coli strain BL21(DE3) Rosetta, the enzymes are secreted from periplasmic space [Saccharophagus degradans]
Purification: recombinant soluble His-tagged wild-type and mutant enzymes from Escherichia coli strain BL21(DE3) Rosetta culture supernatant by nickel affinity chromatography and gel filtration [Saccharophagus degradans]
Names used: Alg17C [Saccharophagus degradans]; alginate lyase [Saccharophagus degradans]